Organism: Homo sapiens
Category: Drug Action

Summary
Peginterferon alfa-2b, also known as Pegintron or Sylatron, is a purified recombinant human interferon. It is used as part of combination therapy to treat chronic Hepatitis C caused by the Hepatitis C Virus (HCV). It is also used as an adjuvant treatment of melanoma with microscopic or gross nodal involvement within 84 days of definitive surgical resection. The mechanism of action is the inhibition of the viral replication in infected cells caused by the binding of the peginterferon to the human type 1 interferon receptors causing them to dimerize. This, in consequence, activates the JAK-STATS pathway which increases the expression of multiple genes involved in the innate antiviral response. Its immunomodulatory effects are the enhancement of the phagocytic activity, the activation of NK cells, the stimulation of cytotoxic T-lymphocytes, and the upregulation of the Th1 T-helper cell subset.

Proteins
Interferon gamma (IFNG, P01579); Interferon alpha/beta receptor 1 (IFNAR1, P17181); Interferon alpha/beta receptor 2 (IFNAR2, P48551); Interleukin-10 receptor subunit alpha (IL10RA, Q13651); Interleukin-10 receptor subunit beta (IL10RB, Q08334); NF-kappa-B essential modulator (IKBKG, Q9Y6K9); RAC-beta serine/threonine-protein kinase (AKT2, P31751); Inhibitor of nuclear factor kappa-B kinase subunit beta (IKBKB, O14920)

Genes in the diagram
IFNGR1, IFNGR2, IL10, STAT3, TRAF1, PDPK1, RS1, IRF7, STAT1, STAT5A, CRKL, IRF9, STAT2, CHUK, NFKB1, JAK1, TYK2, JAK2

Compounds and other labels in the diagram
Antigen; Lipopolysaccharide; Phosphate; Proliferation

References
PMID 29126136, PMID 25585348, PMID 28497432, PMID 15898717, PMID 16953837, PMID 11752352, PMID 9630560, PMID 10688651, PMID 12359225, PMID 19361440, PMID 1848670, PMID 16710414, PMID 9326218

Pathway: Peginterferon alfa-2b Action Pathway (SMP0126026, PW127600)